MNXR102006: L-Arginine,NADPH:oxygen oxidoreductase (N-(omega)-hydroxyarginine-forming)

Reaction: NADP(+) (MNXM5) + N(5)-[(Z)-amino(hydroxyimino)methyl]ornithine (MNXM727823) + H2O (WATER) = O2 (MNXM735438) + NADPH (MNXM738702) + L-arginine (MNXM739527)
Mass and charge balanced.
Compounds:
- NADP(+) (MNXM5; chebi:58349), C21H25N7O17P3, charge -3, SMILES NC(=O)C1=CC=C[N+]([C@@H]2O[C@H](COP(=O)([O-])OP(=O)([O-])OC[C@H]3O[C@@H](N4C=NC5=C4N=CN=C5N)[C@H](OP(=O)([O-])[O-])[C@@H]3O)[C@@H](O)[C@H]2O)=C1
- N(5)-[(Z)-amino(hydroxyimino)methyl]ornithine (MNXM727823; chebi:7101), C6H14N4O3, charge 0, SMILES N/C(=N/O)NCCCC(N)C(=O)O
- H2O (WATER; mnx:WATER), H2O, charge 0, SMILES [H]O[H]
- O2 (MNXM735438; chebi:15379), O2, charge 0, SMILES O=O
- NADPH (MNXM738702; chebi:57783), C21H26N7O17P3, charge -4, SMILES NC(=O)C1=CN([C@@H]2O[C@H](COP(=O)([O-])OP(=O)([O-])OC[C@H]3O[C@@H](N4C=NC5=C4N=CN=C5N)[C@H](OP(=O)([O-])[O-])[C@@H]3O)[C@@H](O)[C@H]2O)C=CC1
- L-arginine (MNXM739527; chebi:32682), C6H15N4O2, charge 1, SMILES NC(=[NH2+])NCCC[C@H]([NH3+])C(=O)[O-]
EC numbers: 1.14.13.39 (nitric-oxide synthase (NADPH))

The same reaction in each source database:
- BiGG NOS1 (L-Arginine,NADPH:oxygen oxidoreductase (N-(omega)-hydroxyarginine-forming)): H2O H2O + Nicotinamide adenine dinucleotide phosphate + N-(omega)-Hydroxyarginine = L-Arginine + H+ + Nicotinamide adenine dinucleotide phosphate - reduced + O2 O2
- BiGG NOS1_1 (Nitric Oxide Synthase (intermediate forming)): H2O H2O + Nicotinamide adenine dinucleotide phosphate + N-(omega)-Hydroxyarginine = L-Arginine + Nicotinamide adenine dinucleotide phosphate - reduced + O2 O2
